Pathway figure: The proposed mechanism for AAV9-shMyh9 against I/R-induced neuronal injury
Paper: NMMHC IIA Inhibition Ameliorates Cerebral Ischemic/Reperfusion-Induced Neuronal Apoptosis Through Caspase-3/ROCK1/MLC Pathway. Guang-Yun Wang, et al. Drug Des Devel Ther. 2020;14:13-25. PMC6954088, Figure 8
Automatic matches of the figure's words to Homo sapiens gene names (unchecked): CASP14, ROCK1, BAX, MLC1, TNFRSF9

Caption: Schematic overview of the proposed mechanism for AAV9-shMyh9 against I/R-induced neuronal injury. I/R induces caspase-3 cleavage, the activation of ROCK1, and then the phosphorylation of MLC (Ser-19), which activates NMMHC IIA and facilitates its association with actin, initiating cell apoptosis. The increased NMMHC IIA-actin interaction, in turn, amplifies the activation of caspase-3, sensitizing I/R-induced apoptosis. AAV9-shMyh9 could directly interfere with the NMMHC IIA-actin interaction, and then inhibit caspase3/ROCK1/MLC signaling pathway activation, attenuate apoptotic under I/R.
